# hemN

Organism: Escherichia coli K-12 MG1655
Source: RegulonDB 14.5
Location: 4052045-4053418, forward strand
Promoter sequences: the transcription start is the capital letter

Genes in order:
1. hemN (b3867): coproporphyrinogen III dehydrogenase

Transcription units:
- hemN, from promoter hemNp (sigma70), start -102 from hemN, sequence tctgctgataacccttccggttatatgttatctggtgtggttattcgttaaactacagcgGttgtcgcggcgacaaaagtg. Weak evidence, PMID 7768836.
